Drug: Glucagon hydrochloride
KEGG drug D02118
Also called: Glucagon monohydrochloride; Glucagen (TN); Glucagon (TN)

## Efficacy
* Antidiabetic, Diagnostic aid, Glucagon receptor agonist

## Targets
* GCGR

## Pathways of the targets
* Neuroactive ligand-receptor interaction (hsa04080)
* Glucagon signaling pathway (hsa04922)

## Classification
* Anatomical Therapeutic Chemical (ATC) classification > H SYSTEMIC HORMONAL PREPARATIONS, EXCL. SEX HORMONES AND INSULINS > H04 PANCREATIC HORMONES > H04A GLYCOGENOLYTIC HORMONES > H04AA Glycogenolytic hormones > H04AA01 Glucagon
* USP drug classification > Blood Glucose Regulators > Glycemic Agents > Glucagon
* Target-based classification of drugs > G Protein-coupled receptors > Secretin receptor family > Glucagon > GCGR

## Comment
* Treatment of severe hypoglycemic (low blood sugar) reactions which may occur in patients with diabetes mellitus treated with insulin.
* Same as: C13651
* ATC code: H04AA01
* Chemical structure group: DG00511
* Product (DG00511): D00116<JP/US> D02118<US>

## Cross-references
* CAS: 28270-04-4
* PubChem: 7849179
* ChEBI: 34776
